ZNF667-AS1 (Homo sapiens): relations recorded in Comparative Toxicogenomics Database

ZNF667-AS1 is affected by 2,2',5,5'-tetrachlorobiphenyl [PMID 36804509]; Lactic Acid [PMID 30851411]; aristolochic acid A [PMID 33212167]; doxorubicin [PMID 29803840]; nickel atom [PMID 25583101]; phenylmercury acetate [PMID 26272509]; temozolomide [PMID 31758290]; valproic acid [PMID 29154799].